2-Benzimidazolylguanidine
KEGG compound C10898

Properties
* Formula: C8H9N5
* Exact mass: 175.0858
* Mol weight: 175.19

Cross-references
* CAS: 5418-95-1
* PubChem: 13081
* ChEBI: 1026
* J-GLOBAL: J217.997K
